Equation: oxidized coenzyme F420-1 + GTP + L-glutamate = oxidized coenzyme F420-2 + GDP + phosphate + H(+)
Participants:
- oxidized coenzyme F420-1 [coenzyme F420-1(4−)]: CHEBI:59920; formula C24H25N4O15P, charge -4; SMILES C[C@H](OP(=O)([O-])OC[C@@H](O)[C@@H](O)[C@@H](O)Cn1c2nc(=O)[n-]c(=O)c-2cc2ccc(O)cc21)C(=O)N[C@@H](CCC(=O)[O-])C(=O)[O-]
- GTP [GTP(4−)]: CHEBI:37565; formula C10H12N5O14P3, charge -4; SMILES Nc1nc2c(ncn2[C@@H]2O[C@H](COP(=O)([O-])OP(=O)([O-])OP(=O)([O-])[O-])[C@@H](O)[C@H]2O)c(=O)[nH]1
- L-glutamate [L-glutamate(1−)]: CHEBI:29985; formula C5H8NO4, charge -1; SMILES [NH3+][C@@H](CCC(=O)[O-])C(=O)[O-]
- oxidized coenzyme F420-2 [coenzyme γ-F420-2(5−)]: CHEBI:57922; formula C29H31N5O18P, charge -5; SMILES C[C@H](OP(=O)([O-])OC[C@@H](O)[C@@H](O)[C@@H](O)Cn1c2nc(=O)[n-]c(=O)c-2cc2ccc(O)cc21)C(=O)N[C@@H](CCC(=O)N[C@@H](CCC(=O)[O-])C(=O)[O-])C(=O)[O-]
- GDP [GDP(3−)]: CHEBI:58189; formula C10H12N5O11P2, charge -3; SMILES Nc1nc2c(ncn2[C@@H]2O[C@H](COP(=O)([O-])OP(=O)([O-])[O-])[C@@H](O)[C@H]2O)c(=O)[nH]1
- phosphate [hydrogenphosphate]: CHEBI:43474; formula HO4P, charge -2; SMILES O=P([O-])([O-])O
- H(+) [hydron]: CHEBI:15378; formula H, charge 1; SMILES [H+]
Reaction SMILES (left to right): C[C@H](OP(=O)([O-])OC[C@@H](O)[C@@H](O)[C@@H](O)CN1C2=CC(O)=CC=C2/C=C2C(=O)[N-]C(=O)\N=C/21)C(=O)N[C@@H](CCC(=O)[O-])C(=O)[O-].NC1=NC2=C(N=CN2[C@@H]2O[C@H](COP(=O)([O-])OP(=O)([O-])OP(=O)([O-])[O-])[C@@H](O)[C@H]2O)C(=O)N1.[NH3+][C@@H](CCC(=O)[O-])C(=O)[O-]>>C[C@H](OP(=O)([O-])OC[C@@H](O)[C@@H](O)[C@@H](O)CN1C2=CC(O)=CC=C2/C=C2C(=O)[N-]C(=O)\N=C/21)C(=O)N[C@@H](CCC(=O)N[C@@H](CCC(=O)[O-])C(=O)[O-])C(=O)[O-].NC1=NC2=C(N=CN2[C@@H]2O[C@H](COP(=O)([O-])OP(=O)([O-])[O-])[C@@H](O)[C@H]2O)C(=O)N1.O=P([O-])([O-])O.[H+]
Status: approved, chemically balanced.
Specific form of: oxidized coenzyme F420-(gamma-L-Glu)(n) + GTP + L-glutamate = oxidized coenzyme F420-(gamma-L-Glu)(n+1) + GDP + phosphate + H(+) (RHEA:51236)

Enzymes curated in Swiss-Prot (29 proteins, 29 organisms):
- Archaeoglobus fulgidus (strain ATCC 49558 / DSM 4304 / JCM 9628 / NBRC 100126 / VC-16): cofE (O28028; experimental; PMID:17669425)
- Methanocaldococcus jannaschii (strain ATCC 43067 / DSM 2661 / JAL-1 / JCM 10045 / NBRC 100440) (Methanococcus jannaschii): cofE (Q58178; experimental; PMID:12911320)
- Mycobacterium tuberculosis (strain ATCC 25618 / H37Rv): fbiB (P9WP79; experimental; PMID:26861878)
- Mycolicibacterium smegmatis (strain ATCC 700084 / mc(2)155) (Mycobacterium smegmatis): fbiB (A0QTG1; experimental; PMID:12911320)
- Haloarcula marismortui (strain ATCC 43049 / DSM 3752 / JCM 8966 / VKM B-1809) (Halobacterium marismortui): cofE (Q5UZQ7; by sequence model)
- Halobacterium salinarum (strain ATCC 29341 / DSM 671 / R1): cofE (B0R870; by sequence model)
- Halobacterium salinarum (strain ATCC 700922 / JCM 11081 / NRC-1) (Halobacterium halobium): cofE (Q9HME1; by sequence model)
- Halorubrum lacusprofundi (strain ATCC 49239 / DSM 5036 / JCM 8891 / ACAM 34): cofE (B9LPH6; by sequence model)
- Kitasatospora aureofaciens (Streptomyces aureofaciens): fbiB (Q75UN0; by sequence model)
- Methanococcus maripaludis (strain C6 / ATCC BAA-1332): cofE (A9AB07; by sequence model)
- Methanococcus maripaludis (strain C7 / ATCC BAA-1331): cofE (A6VFM8; by sequence model)
- Methanococcus maripaludis (strain DSM 14266 / JCM 13030 / NBRC 101832 / S2 / LL): cofE (Q6LYQ1; by sequence model)
- Methanopyrus kandleri (strain AV19 / DSM 6324 / JCM 9639 / NBRC 100938): cofE (Q8TWR1; by sequence model)
- Methanosarcina acetivorans (strain ATCC 35395 / DSM 2834 / JCM 12185 / C2A): cofE (Q8TUD3; by sequence model)
- Methanosarcina barkeri (strain Fusaro / DSM 804): cofE (Q46E62; by sequence model)
- Methanosarcina mazei (strain ATCC BAA-159 / DSM 3647 / Goe1 / Go1 / JCM 11833 / OCM 88) (Methanosarcina frisia): cofE (Q8PX01; by sequence model)
- Methanothermobacter thermautotrophicus (strain ATCC 29096 / DSM 1053 / JCM 10044 / NBRC 100330 / Delta H) (Methanobacterium thermoautotrophicum): cofE (O27098; by sequence model)
- Mycobacterium avium (strain 104): fbiB (A0QKC8; by sequence model)
- Mycobacterium bovis (strain ATCC BAA-935 / AF2122/97): fbiB (Q7TWV3; by sequence model)
- Mycobacterium bovis (strain BCG / Pasteur 1173P2): fbiB (A1KNR4; by sequence model)
- Mycobacterium bovis (strain BCG / Tokyo 172 / ATCC 35737 / TMC 1019): fbiB (C1AH36; by sequence model)
- Mycobacterium leprae (strain TN): fbiB (Q9CCK2; by sequence model)
- Mycobacterium tuberculosis (strain ATCC 25177 / H37Ra): fbiB (A5U7T6; by sequence model)
- Mycobacterium tuberculosis (strain CDC 1551 / Oshkosh): fbiB (P9WP78; by sequence model)
- Mycolicibacterium paratuberculosis (strain ATCC BAA-968 / K-10) (Mycobacterium paratuberculosis): fbiB (Q73UJ3; by sequence model)
- Natronomonas pharaonis (strain ATCC 35678 / DSM 2160 / CIP 103997 / JCM 8858 / NBRC 14720 / NCIMB 2260 / Gabara) (Halobacterium pharaonis): cofE (Q3ITB6; by sequence model)
- Nocardia farcinica (strain IFM 10152): fbiB (Q5YQS0; by sequence model)
- Streptomyces avermitilis (strain ATCC 31267 / DSM 46492 / JCM 5070 / NBRC 14893 / NCIMB 12804 / NRRL 8165 / MA-4680): fbiB (Q82DE3; by sequence model)
- Streptomyces coelicolor (strain ATCC BAA-471 / A3(2) / M145): fbiB (Q9KZK8; by sequence model)

Literature: PMID:12911320, PMID:17669425

Enzyme classification: EC 6.3.2.34, coenzyme F420-1:gamma-L-glutamate ligase
Gene Ontology function: GO:0052619 coenzyme F420-1:gamma-L-glutamate ligase activity
Rhea entry RHEA:30523.
